MNXR200588: cysteine desulfurase

Reaction: L-alanine + a [SufE sulfur-carrier protein]-S-sulfanyl-L-cysteine = a [SufE sulfur-carrier protein]-L-cysteine + L-cysteine
Mass and charge balanced.
Compounds:
- L-alanine (MNXM1105732; chebi:57972), C3H7NO2, charge 0, SMILES C[C@H]([NH3+])C(=O)[O-]
- a [SufE sulfur-carrier protein]-S-sulfanyl-L-cysteine (MNXM1563135; metacycM:SufE-L-cysteine-Persulfide), C3H5NOS2*2, charge 0, SMILES [*]N[C@@H](CSS)C([*])=O
- a [SufE sulfur-carrier protein]-L-cysteine (MNXM1563134; metacycM:SufE-L-cysteine), C3H5NOS*2, charge 0, SMILES [*]N[C@@H](CS)C([*])=O
- L-cysteine (MNXM738068; chebi:35235), C3H7NO2S, charge 0, SMILES [NH3+][C@@H](CS)C(=O)[O-]
EC numbers: 2.8.1.7 (cysteine desulfurase)

The same reaction in each source database:
- MetaCyc RXN0-7439: L-cysteine + a [SufE sulfur-carrier protein]-L-cysteine => L-alanine + a [SufE sulfur-carrier protein]-S-sulfanyl-L-cysteine
